ATP10A, ATPase, class V, type 10A (Macaca mulatta)

Lipid-related gene in the LIPID MAPS Proteome Database (LMP013844). Gene ID 711435. UniProt F7AHR3.

Alternate names: ATPase, class V, type 10A;
Map Location: chromosome:7
Catalytic Activity: ATP + H(2)O + phospholipid(Side 1) = ADP + phosphate + phospholipid(Side 2).
GO function: ATP binding (IEA); cation-transporting ATPase activity (IEA); magnesium ion binding (IEA); phospholipid-translocating ATPase activity (IEA)
GO component: integral component of membrane (IEA)
Domains: ATPase_P-typ_transduc_dom_A; Cation_transp_P_typ_ATPase; HAD-like domain; P-type ATPase, cytoplasmic domain N; P-type ATPase, phosphorylation site; P-type ATPase, subfamily IV